TGFB and tumor suppression
The Dual Role of TGFβ in Human Cancer: From Tumor Suppression to Cancer Metastasis. Jean-Jacques Lebrun. ISRN Mol Biol. 2012;2012:381428. PMC4899619, F3

TGFβ and tumor suppression. (a) Cell cycle inhibition. TGFβ exerts strong cytostatic effects and induces cell cycle arrest in the G1 phase by increasing the expression of the small cyclin-dependent kinase inhibitors p15, p21, and p27. These effects are Smad-dependent but also require the transcription factors Sp1 and FoxO. p15 directly inhibits CDK4/6 and displaces p21 and p27 from their preexisting CDK4/6 complexes allowing them to bind and inhibit CDK2-cyclin A/E complexes (orange arrows). TGFβ-induced cell cycle arrest also relies on the downregulation of the oncogene c-myc through Smads and repressor E2F4/5. The transcription factors from the ID family are also repressed by TGFβ through Smads, MAD2/4, and ATF3, further contributing to TGFβ-mediated cell cycle arrest. Finally, other pathways, potentially more tissue specific, have been described, including upregulation of the tumor suppressor menin in pituitary adenomas, leading to G1 arrest, and downregulation of the tyrosine phosphatase CDC25A in mammary epithelial cells, also leading to G1 arrest. (b) Induction of apoptosis. A central pathway in the mediation of the TGFβ proapoptotic effects involves the E2F1-pRb-P/CAF pathway that leads to gene transcription of multiple TGFβ proapoptotic target genes in various types of normal and cancer cells. In hematopoietic cells, TGFβ specifically induces expression of the lipid phosphatase SHIP, which in turn decreases second messenger PIP3 level and blocks Akt-mediated survival pathways, leading to cell death in both B and T lymphocytes. Other tissue specific proapoptotic pathways have been described downstream of TGFβ, including the TGFβ-mediated induction of the two proapoptotic proteins DAXX and DAPK in liver cells, the transcription factor TIEG1 in pancreatic cells, and the mitochondrial protein ARTS. TGFβ also promotes apoptosis in an SAPK-dependent manner by inducing pro-apoptotic target gene expression (Bmf, Bim and Bax) and by repressing antiapoptotic gene expression (Bcl-Xl and Bcl-2), further inducing mitochondrial release of cytochrome C and activation of the apoptosome, leading to caspase-dependent apoptosis in hepatocytes and B-lymphocytes. In colon cancer, TGFβ was also shown to inhibit expression of the prosurvival protein survivin. (c) Inhibition of cell immortalization. TGFβ also exerts its tumor suppressive effects through inhibition of cell immortalization in normal and cancer cells. This effect is mediated through the Smad, p38, and JNK pathways and requires recruitment of histone deacetylases (HDAC) to the telomerase (hTERT) gene promoter, further leading to inhibition of telomerase expression, and thereby preventing cell immortalization.

Text mining of the figure suggests these Homo sapiens genes: E2F4, ID2, CDK4, CDK6, E2F1, APAF1, DIABLO, DAXX, BMF
